MNXR147299: beta-glucoside kinase

Reaction: 6-phospho-beta-D-glucosyl-(1->4)-beta-D-glucose (MNXM1107797) + ADP (MNXM40333) = ATP (MNXM3) + Cellobiose (MNXM726891)
Not balanced or not checked.
Compounds:
- 6-phospho-beta-D-glucosyl-(1->4)-beta-D-glucose (MNXM1107797; chebi:2233), C12H23O14P, charge 0, SMILES O=P(O)(O)OC[C@H]1O[C@@H](O[C@H]2[C@H](O)[C@@H](O)[C@H](O)O[C@@H]2CO)[C@H](O)[C@@H](O)[C@@H]1O
- ADP (MNXM40333; chebi:456216), C10H12N5O10P2, charge -3, SMILES NC1=NC=NC2=C1N=CN2[C@@H]1O[C@H](COP(=O)([O-])OP(=O)([O-])[O-])[C@@H](O)[C@H]1O
- ATP (MNXM3; chebi:30616), C10H12N5O13P3, charge -4, SMILES NC1=NC=NC2=C1N=CN2[C@@H]1O[C@H](COP(=O)([O-])OP(=O)([O-])OP(=O)([O-])[O-])[C@@H](O)[C@H]1O
- Cellobiose (MNXM726891; keggG:G00289)
EC numbers: 2.7.1.85 (beta-glucoside kinase)

The same reaction in each source database:
- KEGG R06176: ATP + Cellobiose <=> ADP + G10518
